# NDP-2-methylamino-2,6-dideoxy-D-galactose
KEGG compound C21319

## Properties
Formula: C12H24NO13P2R

## Reactions
NDP-2-amino-2,6-dideoxy-D-galactose <=> NDP-2-methylamino-2,6-dideoxy-D-galactose (R11434, EC 2.1.1.-)

## Pathways
Biosynthesis of enediyne antibiotics (map01059)
Biosynthesis of secondary metabolites (map01110)

## Cross-references
PubChem: 319902566
